Acyl-CoA
KEGG compound C00040
Also called: Acyl coenzyme A

[Properties]
  Formula: C22H35N7O17P3SR

[Reactions]
  Acyl-CoA + H2O <=> CoA + Carboxylate (R00383, EC 3.1.2.18, 3.1.2.19)
  Acyl-CoA + NAD+ <=> trans-2,3-Dehydroacyl-CoA + NADH + H+ (R00384, EC 1.3.1.44)
  Acyl-CoA + NADP+ <=> 2,3-Dehydroacyl-CoA + NADPH + H+ (R00385, EC 1.3.1.8)
  Acyl-CoA + NADP+ <=> cis-2,3-Dehydroacyl-CoA + NADPH + H+ (R00387, EC 1.3.1.37)
  Acyl-CoA + Oxygen <=> trans-2,3-Dehydroacyl-CoA + Hydrogen peroxide (R00388, EC 1.3.3.6)
  Acyl-CoA + Acetyl-CoA <=> CoA + 3-Oxoacyl-CoA (R00391, EC 2.3.1.16)
  Acyl-CoA + Electron-transferring flavoprotein <=> 2,3-Dehydroacyl-CoA + Reduced electron-transferring flavoprotein (R00392, EC 1.3.8.7, 1.3.8.8)
  Acyl-CoA + Acetate <=> Fatty acid anion + Acetyl-CoA (R00393, EC 2.8.3.8)
  GTP + Carboxylate + CoA <=> GDP + Orthophosphate + Acyl-CoA (R00394, EC 6.2.1.10)
  Acyl-CoA + Glycine <=> CoA + N-Acylglycine (R00395, EC 2.3.1.13)
  Acyl-CoA + L-Glutamine <=> CoA + N-Acyl-L-glutamine (R00577, EC 2.3.1.68)
  sn-Glycerol 3-phosphate + Acyl-CoA <=> 1-Acyl-sn-glycerol 3-phosphate + CoA (R00851, EC 2.3.1.15)
  Acyl-CoA + Glycerone phosphate <=> CoA + Acylglycerone phosphate (R01013, EC 2.3.1.42)
  Acyl-CoA + 1-Acyl-sn-glycero-3-phosphocholine <=> CoA + Phosphatidylcholine (R01318, EC 2.3.1.23)
  Acyl-CoA + 2-Acyl-sn-glycero-3-phosphocholine <=> CoA + Phosphatidylcholine (R01319, EC 2.3.1.62)
  Acyl-CoA + 2-Acylglycerol <=> CoA + Diacylglycerol (R01368, EC 2.3.1.22)
  Acyl-CoA + Cholesterol <=> CoA + Cholesterol ester (R01461, EC 2.3.1.26)
  Acyl-CoA + Sphingosine <=> CoA + N-Acylsphingosine (R01496, EC 2.3.1.24, 2.3.1.291)
  Acyl-CoA + Long-chain alcohol <=> CoA + Long-chain alcohol wax ester (R01999, EC 2.3.1.75)
  Phosphatidate + CoA <=> 1-Acyl-sn-glycerol 3-phosphate + Acyl-CoA (R02241, EC 2.3.1.51)
  Acyl-CoA + 2-Acyl-sn-glycerol 3-phosphate <=> CoA + Phosphatidate (R02242, EC 2.3.1.52)
  Triacylglycerol + CoA <=> 1,2-Diacyl-sn-glycerol + Acyl-CoA (R02251, EC 2.3.1.20)
  Acyl-CoA + Retinol <=> CoA + Retinyl ester (R02366, EC 2.3.1.76)
  Acyl-CoA + Sphingosyl-phosphocholine <=> CoA + Sphingomyelin (R02543, EC 2.3.1.24)
  Acyl-CoA + 1-(1-Alkenyl)-sn-glycero-3-phosphocholine <=> CoA + Plasmenylcholine (R03109, EC 2.3.1.25)
  Acyl-CoA + 1-Organyl-2-lyso-sn-glycero-3-phosphocholine <=> CoA + 1-Radyl-2-acyl-sn-glycero-3-phosphocholine (R03438, EC 2.3.1.23, 2.3.1.63)
  Acyl-CoA + 1-Acylglycerol <=> CoA + 1,2-Diacyl-sn-glycerol (R03755, EC 2.3.1.22)
  Acyl-CoA + 1-Alkyl-sn-glycero-3-phosphate <=> CoA + 2-Acyl-1-alkyl-sn-glycero-3-phosphate (R04361, EC 2.3.1.-)
  Acyl-CoA + 1-Alkyl-2-acetyl-sn-glycerol <=> CoA + 1-O-Alkyl-2-acetyl-3-acyl-sn-glycerol (R04363, EC 2.3.1.125)
  Acyl-CoA + 1-(1-Alkenyl)-sn-glycero-3-phosphoethanolamine <=> CoA + O-1-Alk-1-enyl-2-acyl-sn-glycero-3-phosphoethanolamine (R04413, EC 2.3.1.121)
  Phosphatidylethanolamine + CoA <=> 1-Acyl-sn-glycero-3-phosphoethanolamine + Acyl-CoA (R04480, EC 2.3.1.23)
  Acyl-CoA + n Methylmalonyl-CoA + 2n NADPH + 2n H+ + Acyl-carrier protein <=> Multi-methyl-branched acyl-[acp] + (n+1) CoA + n CO2 + 2n NADP+ + n H2O (R05189, EC 2.3.1.111, 2.3.1.252)
  Isopenicillin N + Acyl-CoA + H2O <=> Penicillin + CoA + L-2-Aminoadipate (R06361, EC 2.3.1.164)
  Acyl-CoA + Sphinganine <=> CoA + Dihydroceramide (R06517, EC 2.3.1.24, 2.3.1.291)
  sn-Glycerol 3-phosphate + Acyl-CoA <=> 2-Acyl-sn-glycerol 3-phosphate + CoA (R06872, EC 2.3.1.198)
  Acyl-CoA + NADP+ <=> trans-2,3-Dehydroacyl-CoA + NADPH + H+ (R07162, EC 1.3.1.38)
  1-(1-Alkenyl)-sn-glycero-3-phosphate + Acyl-CoA <=> 2-Acyl-1-(1-alkenyl)-sn-glycero-3-phosphate + CoA (R07382, EC 2.3.1.-)
  Acyl-CoA + Tropine <=> CoA + O-Acyltropine (R08712, EC 2.3.1.185)
  Acyl-CoA + Pseudotropine <=> CoA + O-Acylpseudotropine (R08713, EC 2.3.1.186)
  Acyl-CoA + 1-Acylglycerophosphoinositol <=> CoA + 1-Phosphatidyl-D-myo-inositol (R09034, EC 2.3.1.-)
  Acyl-CoA + 1-Acyl-sn-glycero-3-phosphoserine <=> CoA + Phosphatidylserine (R09035, EC 2.3.1.-)
  Acyl-CoA + 1-Acyl-sn-glycero-3-phosphoglycerol <=> CoA + Phosphatidylglycerol (R09036, EC 2.3.1.-)
  Acyl-CoA + Monolysocardiolipin <=> CoA + Cardiolipin (R09037, EC 2.3.1.-)
  Malonyl-CoA + Acyl-CoA <=> 3-Oxoacyl-CoA + CoA + CO2 (R09419, EC 2.3.1.199)
  2-Oxo acid + CoA + 2 Oxidized ferredoxin <=> Acyl-CoA + CO2 + 2 Reduced ferredoxin + 2 H+ (R10516, EC 1.2.7.11)
  Acyl-CoA + 2,6-Di-O-alpha-D-mannosyl-1-phosphatidyl-1D-myo-inositol <=> CoA + 2-O-(6-O-Acyl-alpha-D-mannosyl)-6-O-alpha-D-mannosyl-1-phosphatidyl-1D-myo-inositol (R11781, EC 2.3.1.265)
  Acyl-CoA + 2-O-(alpha-D-Mannosyl)-1-phosphatidyl-1D-myo-inositol <=> CoA + 2-O-(6-O-Acyl-alpha-D-mannosyl)-1-phosphatidyl-1D-myo-inositol (R11782, EC 2.3.1.265)
  2 Acyl-CoA + H2O <=> (R)-2-Alkyl-3-oxoalkanoate + 2 CoA (R11958, EC 2.3.3.20)
  Acyl-CoA + Phosphatidyl-myo-inositol monomannoside <=> CoA + Triacylated phosphatidyl-myo-inositol monomannoside (R12039, EC 2.3.1.265)
  Acyl-CoA + Phosphatidyl-myo-inositol dimannoside <=> CoA + Triacylated phosphatidyl-myo-inositol dimannoside (R12042, EC 2.3.1.265)
  Acyl-CoA + Phytol <=> Fatty acid phytyl ester + CoA (R13298, EC 2.3.1.314)
  3-Dehydrosphinganine + Acyl-CoA <=> Oxidized ceramide + CoA (R13552, EC 2.3.1.-)

[Pathways]
  Fatty acid elongation (map00062)
  Glycerolipid metabolism (map00561)
  Glycerophospholipid metabolism (map00564)
  AMPK signaling pathway (map04152)
  Thermogenesis (map04714)
  Adipocytokine signaling pathway (map04920)
  Glucagon signaling pathway (map04922)
  Alcoholic liver disease (map04936)
  Fat digestion and absorption (map04975)

[Modules]
  Fatty acid elongation in mitochondria (M00085)

[Networks]
  beta-Oxidation in mitochondria (nt06020)

[Comment]
  Generic compound in reaction hierarchy

[Cross-references]
  CAS: 9029-97-4
  PubChem: 3342
  ChEBI: 17984
